A KEGG ortholog group

[Pathways]
- EGFR tyrosine kinase inhibitor resistance (map01521)
- MAPK signaling pathway (map04010)
- Ras signaling pathway (map04014)
- Rap1 signaling pathway (map04015)
- Calcium signaling pathway (map04020)
- PI3K-Akt signaling pathway (map04151)
- VEGF signaling pathway (map04370)
- Focal adhesion (map04510)
- IgSF CAM signaling (map04517)
- Integrin signaling (map04518)
- Cadherin signaling (map04519)
- Proteoglycans in cancer (map05205)
- Fluid shear stress and atherosclerosis (map05418)

[Diseases]
- Infantile hemangioma (H01482)

[Functional classification]
- KEGG Orthology (KO) > Brite Hierarchies > Protein families: metabolism > Protein kinases
- KEGG Orthology (KO) > Brite Hierarchies > Protein families: signaling and cellular processes > CD molecules
- Enzymes > 2. Transferases > 2.7  Transferring phosphorus-containing groups > 2.7.10  Protein-tyrosine kinases > 2.7.10.1  receptor protein-tyrosine kinase
- Protein kinases > Receptor tyrosine kinases (RTK) > VEGFR family [OT]
- CD molecules > Proteins

Name of this ortholog: kinase insert domain protein receptor
KEGG ortholog K05098
Symbol: KDR, VEGFR2, CD309
EC: 2.7.10.1

[Genes in model organisms]
- Homo sapiens (human): KDR
- Mus musculus (house mouse): Kdr
- Rattus norvegicus (rat): Kdr
- Danio rerio (zebrafish): kdr

[References]
- Terman BI et al. Identification of a new endothelial cell growth factor receptor tyrosine kinase. Oncogene 6:1677-83 (1991) PMID:1656371
- Stuttfeld E and Ballmer-Hofer K. Structure and function of VEGF receptors. IUBMB Life 61:915-22 (2009) doi:10.1002/iub.234
